Dihydrotestosterone
Gallus gallus, Comparative Toxicogenomics Database, MeSH D013196

Dihydrotestosterone binds to protein:
- ESR1 (PMID 11162928)

Interactions in context:
- Dihydrotestosterone binds to and results in increased activity of AR protein (PMID 33049310)
